L-Histidine
Organism: Homo sapiens

Receptors in cell-cell communication lists:
SLC38A4 (Sodium-coupled neutral amino acid transporter 4): listed by MEBOCOST; metabolite transporter
SLC7A5 (Large neutral amino acids transporter small subunit 1): listed by MEBOCOST; metabolite transporter; PMID 32377929